Relations of Homo sapiens TSPO2 in Comparative Toxicogenomics Database, through Pathway Commons
Gene-to-gene relations here were derived automatically, often by joining two papers through a shared chemical. They need not mean that one gene acts on the other.

TSPO2 has its expression controlled by PPARA [PMID 19710929].
TSPO2 is affected by Resveratrol [PMID 23557933]; benzo[a]pyrene [PMID 27901495]; cyclosporin A [PMID 27989131]; pirinixic acid [PMID 19710929].